Ortholog: Influenza virus polymerase basic protein 2
KEGG ortholog K19388
Symbol: PB2

[Pathways]
  Viral genome structure (map03230)
  Viral replication (map03240)
  Virion - Influenza virus (map03261)
  Influenza A (map05164)

[Networks]
  Influenza A virus (IAV) (nt06170)
  RLR signaling (nt06519)
  IAV PB1-F2/PB2 to RIG-I-like receptor signaling pathway (N00732)

[Functional classification]
  KEGG Orthology (KO) > Brite Hierarchies > Viral protein families > Viral proteins
  Viral proteins > -ssRNA viruses > Influenza virus

[References]
  Carr SM et al. Characterization of a mitochondrial-targeting signal in the PB2 protein of influenza viruses. Virology 344:492-508 (2006) doi:10.1016/j.virol.2005.08.041
